Curated chemical-gene interactions, Comparative Toxicogenomics Database
Organism: Mus musculus

Effects on cell and tissue processes:
- the compound results in decreased acetyl-CoA carboxylase activity, in Embryo, Mammalian, Fibroblasts (PMID 39695227)
- the compound results in increased AMP-activated protein kinase activity, in Embryo, Mammalian, Fibroblasts (PMID 39695227)

Compound: 1-methyladenosine (MeSH C002230)
